Target: TBL1X
Organism: Homo sapiens
Identifier: O60907
Protein name: F-box-like/WD repeat-containing protein TBL1X

Regulation collected from pathway and interaction resources:
1. AR (Androgen receptor) regulates transcription of TBL1X [HTRIdb; PMID 20610535]
2. FOXP3 (Forkhead box protein P3) regulates transcription of TBL1X [HTRIdb; PMID 20554955]
3. hsa-miR-483-5p targets the mRNA of TBL1X [miRTarBase; PMID 23431031]
4. SRA1 acts on TBL1X [LncRNADisease; PMID 20219889]
5. Binding partners, no direction known: APC2 [KEGG, Wang]; GPS2 [DIP, HINT, HPRD, IntAct; PMID 21240272, 11931768, 26070566, 33961781]; HDAC3 [HINT, HPRD; PMID 10809664, 12628926, 16980585, 21258344, 23752268, 28348241, 35271311, 10944117, 11931768]; NCOR1 [HINT, HPRD, SPIKE; PMID 10809664, 10944117, 11931768, 12628926, 16713569]; NCOR2 [DIP, HINT, HPRD, IntAct; PMID 21240272, 10809664]; SIAH1 [SPIKE; PMID 11389839, 16713569]; SKP1 [HPRD, KEGG; PMID 11389839]; TBL1X [DIP, HINT; PMID 21240272, 16258276]; TBL1XR1 [HINT, HPRD; PMID 18202150, 21258344, 15601853]

Intercellular roles and location: intracellular